pralidoxime
Sus scrofa, Comparative Toxicogenomics Database, MeSH C028797

Pralidoxime results in decreased activity of protein:
- MAOA, MAOB (PMID 21195145)

Interactions in context:
- pralidoxime inhibits the reaction [Paraoxon results in decreased activity of ACHE protein] (PMID 20971170)
- pralidoxime inhibits the reaction [tabun results in decreased activity of ACHE protein] (PMID 20370537)
